Relations of Homo sapiens LINC01470 in Comparative Toxicogenomics Database, through Pathway Commons

LINC01470 is affected by Aflatoxin B2 alpha [PMID 30157460].